Target: COQ8A
Organism: Homo sapiens
Identifier: Q8NI60
Protein name: Atypical kinase COQ8A, mitochondrial

Regulation collected from pathway and interaction resources:
FOXP3 (Forkhead box protein P3) regulates transcription of COQ8A [HTRIdb; PMID 20554955]
Binding partners, no direction known: AGTRAP [HINT, HuRI, IntAct; PMID 25910212, 25416956, 31515488, 32296183]; CMTM5 [HINT, HuRI, IntAct; PMID 25910212, 32296183]; COQ8A [BioGRID, HINT; PMID 25498144, 36302899]; COQ9 [HINT, HuRI, IntAct; PMID 27499296, 32296183]; LDAF1 [HINT, IntAct; PMID 25910212, 25416956]; REEP6 [HINT, HuRI, IntAct; PMID 25910212, 25416956, 31515488]; SH3GLB1 [HINT, HuRI, IntAct; PMID 25910212, 32296183, 32814053]; TFIP11 [HINT, HuRI, IntAct; PMID 25910212, 25416956, 31515488, 32296183]

Intercellular roles and location: intracellular, receptor, transmembrane